Organism: Homo sapiens

Regulation collected from pathway and interaction resources:
- FAS (Tumor necrosis factor receptor superfamily member 6) inhibits [this gene product] [BioGRID, CellCall, CellPhoneDB, Cui2007, HINT, HPMR, HPRD, IntAct, Lit-BM-17, Macrophage, SPIKE, Wang; PMID 9126929, 9228058, 12887920, 21803845, 24025841, 25241761, 12753742, 15659383, 15725726, 8521815, 9039262, 17145710]
- FOXO3 (Forkhead box protein O3) activates (majority of sources) or inhibits [this gene product] [ACSN, Cui2007, SPIKE, Wang; PMID 10102273, 10783894, 11094066, 11154281, 11994454, 15509806, 16288288, 17646672, 18644865, 20673124, 14976264, 16865280]
- FOXO1 (Forkhead box protein O1) activates [this gene product] [ACSN, Wang; PMID 10102273, 10783894, 11094066, 11994454, 15668399, 17646672, 20673124]
- FYN (Tyrosine-protein kinase Fyn) acts on [this gene product] [BioGRID, HINT, HPRD, InnateDB, Lit-BM-17, PhosphoPoint, SPIKE; PMID 7589480, 11741599, 17164290, 19807924, 25241761, 16713569]
- TNFRSF6B (Tumor necrosis factor receptor superfamily member 6B) inhibits [this gene product] [BioGRID, CellPhoneDB, Cui2007, HINT, HPMR, HPRD, SIGNOR, Wang; PMID 9872321, 10318773, 21300286, 27806260, 14697332, 11994433]
- PIK3R1 (Phosphatidylinositol 3-kinase regulatory subunit alpha) activates [this gene product] [HPRD, Lit-BM-17, SPIKE, Wang; PMID 11741599, 19807924, 25241761]
- MAPK8 (Mitogen-activated protein kinase 8) activates [this gene product] [Cui2007, Lit-BM-17, Wang; PMID 15659383, 25241761]
- PTPN13 (Tyrosine-protein phosphatase non-receptor type 13) inhibits [this gene product] [HPRD, Wang; PMID 16498403, 9261095]
- SRC (Proto-oncogene tyrosine-protein kinase Src) acts on [this gene product] [HPRD, PhosphoPoint, SPIKE; PMID 11741599, 16713569]
- EGR1 (Early growth response protein 1) activates [this gene product] [SPIKE; PMID 11909874]
- LCK (Tyrosine-protein kinase Lck) acts on [this gene product] [HPRD, PhosphoPoint; PMID 11741599]
- STAT1 (Signal transducer and activator of transcription 1-alpha/beta) activates [this gene product] [SPIKE; PMID 12108949]
- TP53 (Cellular tumor antigen p53) activates [this gene product] [SPIKE, Wang; PMID 10969818]
- Signalling regulators without a cited paper, each inhibits [this gene product]: BIRC2, BIRC3, CIITA, FCMR, HSPB1, RIPK2, SIRT1 [Wang]
- Signalling regulators without a cited paper, each activates [this gene product]: CD247, CDKN1B, EGR2, EGR3, FCGR3A, FOS, FOSB, IFNG, IL12A, IL12B, IL12RB1, IL12RB2, JAK2, JUN, LITAF, MAP4K1, NFATC2, NFATC3, NMI, PPARG, PRKCE, PRKCQ, RIPK1, STAT5A, STAT5B, SYT1, TYK2 [Wang]; FOXO4 [KEGG, Wang]; LUM [KEGG]; NFATC1, NFKB1 [Cui2007, Wang]
- NFKB1 complex induces transcription of [this gene product] [ExTRI, TRRUST; PMID 10092076, 10671224, 10744679, 10837465, 11745351, 12176740, 12404125, 12655294, 14563113, 15160330, 15215233, 15302589, 15659839, 15694838, 15975999, 16631160, 16770006, 16784892, 16940415, 17192273, 17786316, 21262250, 21359529, 22888145, 9660938, 9759866, 9873041]
- NFKB1+NFKB2 complex induces transcription of [this gene product] [ExTRI, TRRUST; PMID 10092076, 10671224, 10744679, 10837465, 11745351, 12176740, 12404125, 12655294, 14563113, 15160330, 15215233, 15302589, 15659839, 15694838, 15975999, 16631160, 16770006, 16784892, 16940415, 17192273, 17786316, 21262250, 21359529, 22888145, 9660938, 9759866, 9873041]
- NFKB1+REL complex induces transcription of [this gene product] [ExTRI, TRRUST; PMID 10092076, 10671224, 10744679, 10837465, 11745351, 12176740, 12404125, 12655294, 14563113, 15160330, 15215233, 15302589, 15659839, 15694838, 15975999, 16631160, 16770006, 16784892, 16940415, 17192273, 17786316, 21262250, 21359529, 22888145, 9660938, 9759866, 9873041]
- NFKB1+RELA complex induces transcription of [this gene product] [ExTRI, TRRUST; PMID 10092076, 10671224, 10744679, 10837465, 11745351, 12176740, 12404125, 12655294, 14563113, 15160330, 15215233, 15302589, 15659839, 15694838, 15975999, 16631160, 16770006, 16784892, 16940415, 17192273, 17786316, 21262250, 21359529, 22888145, 9660938, 9759866, 9873041]
- NFKB1+RELB complex induces transcription of [this gene product] [ExTRI, TRRUST; PMID 10092076, 10671224, 10744679, 10837465, 11745351, 12176740, 12404125, 12655294, 14563113, 15160330, 15215233, 15302589, 15659839, 15694838, 15975999, 16631160, 16770006, 16784892, 16940415, 17192273, 17786316, 21262250, 21359529, 22888145, 9660938, 9759866, 9873041]
- NFKB2 complex induces transcription of [this gene product] [ExTRI, TRRUST; PMID 10092076, 10671224, 10744679, 10837465, 11745351, 12176740, 12404125, 12655294, 14563113, 15160330, 15215233, 15302589, 15659839, 15694838, 15975999, 16631160, 16770006, 16784892, 16940415, 17192273, 17786316, 21262250, 21359529, 22888145, 9660938, 9759866, 9873041]
- NFKB2+REL complex induces transcription of [this gene product] [ExTRI, TRRUST; PMID 10092076, 10671224, 10744679, 10837465, 11745351, 12176740, 12404125, 12655294, 14563113, 15160330, 15215233, 15302589, 15659839, 15694838, 15975999, 16631160, 16770006, 16784892, 16940415, 17192273, 17786316, 21262250, 21359529, 22888145, 9660938, 9759866, 9873041]
- NFKB2+RELA complex induces transcription of [this gene product] [ExTRI, TRRUST; PMID 10092076, 10671224, 10744679, 10837465, 11745351, 12176740, 12404125, 12655294, 14563113, 15160330, 15215233, 15302589, 15659839, 15694838, 15975999, 16631160, 16770006, 16784892, 16940415, 17192273, 17786316, 21262250, 21359529, 22888145, 9660938, 9759866, 9873041]
- NFKB2+RELB complex induces transcription of [this gene product] [ExTRI, TRRUST; PMID 10092076, 10671224, 10744679, 10837465, 11745351, 12176740, 12404125, 12655294, 14563113, 15160330, 15215233, 15302589, 15659839, 15694838, 15975999, 16631160, 16770006, 16784892, 16940415, 17192273, 17786316, 21262250, 21359529, 22888145, 9660938, 9759866, 9873041]
- REL complex induces transcription of [this gene product] [ExTRI, TRRUST; PMID 10092076, 10671224, 10744679, 10837465, 11745351, 12176740, 12404125, 12655294, 14563113, 15160330, 15215233, 15302589, 15659839, 15694838, 15975999, 16631160, 16770006, 16784892, 16940415, 17192273, 17786316, 21262250, 21359529, 22888145, 9660938, 9759866, 9873041]
- RELA complex induces transcription of [this gene product] [ExTRI, TRRUST; PMID 10092076, 10671224, 10744679, 10837465, 11745351, 12176740, 12404125, 12655294, 14563113, 15160330, 15215233, 15302589, 15659839, 15694838, 15975999, 16631160, 16770006, 16784892, 16940415, 17192273, 17786316, 21262250, 21359529, 22888145, 9660938, 9759866, 9873041]
- RELA+RELB complex induces transcription of [this gene product] [ExTRI, TRRUST; PMID 10092076, 10671224, 10744679, 10837465, 11745351, 12176740, 12404125, 12655294, 14563113, 15160330, 15215233, 15302589, 15659839, 15694838, 15975999, 16631160, 16770006, 16784892, 16940415, 17192273, 17786316, 21262250, 21359529, 22888145, 9660938, 9759866, 9873041]
- RELB complex induces transcription of [this gene product] [ExTRI, TRRUST; PMID 10092076, 10671224, 10744679, 10837465, 11745351, 12176740, 12404125, 12655294, 14563113, 15160330, 15215233, 15302589, 15659839, 15694838, 15975999, 16631160, 16770006, 16784892, 16940415, 17192273, 17786316, 21262250, 21359529, 22888145, 9660938, 9759866, 9873041]
- REL+RELA complex induces transcription of [this gene product] [ExTRI, TRRUST; PMID 10092076, 10671224, 10744679, 10837465, 11745351, 12176740, 12404125, 12655294, 14563113, 15160330, 15215233, 15302589, 15659839, 15694838, 15975999, 16631160, 16770006, 16784892, 16940415, 17192273, 17786316, 21262250, 21359529, 22888145, 9660938, 9759866, 9873041]
- REL+RELB complex induces transcription of [this gene product] [ExTRI, TRRUST; PMID 10092076, 10671224, 10744679, 10837465, 11745351, 12176740, 12404125, 12655294, 14563113, 15160330, 15215233, 15302589, 15659839, 15694838, 15975999, 16631160, 16770006, 16784892, 16940415, 17192273, 17786316, 21262250, 21359529, 22888145, 9660938, 9759866, 9873041]
- SP1 (Transcription factor Sp1) induces transcription of [this gene product] [DoRothEA-A, ExTRI, HTRI, HTRIdb, NTNU.Curated, TFactS, TRRUST, DoRothEA confidence A; PMID 10075666, 10671224, 10754388, 11053446, 11254710, 11745351, 11970950, 12655294, 14563113, 15004200, 15173177, 15659839, 17192273, 18293083, 20617570]
- FOSB+JUN complex induces transcription of [this gene product] [CytReg, ExTRI, NTNU.Curated, TRRUST; PMID 10744679, 10811113, 11003676, 11397794, 12618758, 14563113, 15160330, 15546613, 18196534, 19670268, 9468493, 9660938, 9710625, 9873041]
- FOSB+JUNB complex induces transcription of [this gene product] [CytReg, ExTRI, NTNU.Curated, TRRUST; PMID 10744679, 10811113, 11003676, 11397794, 12618758, 14563113, 15160330, 15546613, 18196534, 19670268, 9468493, 9660938, 9710625, 9873041]
- FOSB+JUND complex induces transcription of [this gene product] [CytReg, ExTRI, NTNU.Curated, TRRUST; PMID 10744679, 10811113, 11003676, 11397794, 12618758, 14563113, 15160330, 15546613, 18196534, 19670268, 9468493, 9660938, 9710625, 9873041]
- FOSL1+JUN complex induces transcription of [this gene product] [CytReg, ExTRI, NTNU.Curated, TRRUST; PMID 10744679, 10811113, 11003676, 11397794, 12618758, 14563113, 15160330, 15546613, 18196534, 19670268, 9468493, 9660938, 9710625, 9873041]
- FOSL1+JUNB complex induces transcription of [this gene product] [CytReg, ExTRI, NTNU.Curated, TRRUST; PMID 10744679, 10811113, 11003676, 11397794, 12618758, 14563113, 15160330, 15546613, 18196534, 19670268, 9468493, 9660938, 9710625, 9873041]
- FOSL1+JUND complex induces transcription of [this gene product] [CytReg, ExTRI, NTNU.Curated, TRRUST; PMID 10744679, 10811113, 11003676, 11397794, 12618758, 14563113, 15160330, 15546613, 18196534, 19670268, 9468493, 9660938, 9710625, 9873041]
- FOSL2+JUN complex induces transcription of [this gene product] [CytReg, ExTRI, NTNU.Curated, TRRUST; PMID 10744679, 10811113, 11003676, 11397794, 12618758, 14563113, 15160330, 15546613, 18196534, 19670268, 9468493, 9660938, 9710625, 9873041]
- FOSL2+JUNB complex induces transcription of [this gene product] [CytReg, ExTRI, NTNU.Curated, TRRUST; PMID 10744679, 10811113, 11003676, 11397794, 12618758, 14563113, 15160330, 15546613, 18196534, 19670268, 9468493, 9660938, 9710625, 9873041]
- FOSL2+JUND complex induces transcription of [this gene product] [CytReg, ExTRI, NTNU.Curated, TRRUST; PMID 10744679, 10811113, 11003676, 11397794, 12618758, 14563113, 15160330, 15546613, 18196534, 19670268, 9468493, 9660938, 9710625, 9873041]
- FOS+JUN complex induces transcription of [this gene product] [CytReg, ExTRI, NTNU.Curated, TRRUST; PMID 10744679, 10811113, 11003676, 11397794, 12618758, 14563113, 15160330, 15546613, 18196534, 19670268, 9468493, 9660938, 9710625, 9873041]
- FOS+JUNB complex induces transcription of [this gene product] [CytReg, ExTRI, NTNU.Curated, TRRUST; PMID 10744679, 10811113, 11003676, 11397794, 12618758, 14563113, 15160330, 15546613, 18196534, 19670268, 9468493, 9660938, 9710625, 9873041]
- FOS+JUND complex induces transcription of [this gene product] [CytReg, ExTRI, NTNU.Curated, TRRUST; PMID 10744679, 10811113, 11003676, 11397794, 12618758, 14563113, 15160330, 15546613, 18196534, 19670268, 9468493, 9660938, 9710625, 9873041]
- JUN complex induces transcription of [this gene product] [CytReg, ExTRI, NTNU.Curated, TRRUST; PMID 10744679, 10811113, 11003676, 11397794, 12618758, 14563113, 15160330, 15546613, 18196534, 19670268, 9468493, 9660938, 9710625, 9873041]
- JUN (Transcription factor Jun) induces transcription of [this gene product] [CytReg, ExTRI, KEGG, NTNU.Curated, TRRUST, DoRothEA confidence A; PMID 10744679, 10811113, 11003676, 11397794, 12618758, 14563113, 15160330, 15546613, 18196534, 19670268, 9468493, 9660938, 9710625, 9873041]
- JUNB complex induces transcription of [this gene product] [CytReg, ExTRI, NTNU.Curated, TRRUST; PMID 10744679, 10811113, 11003676, 11397794, 12618758, 14563113, 15160330, 15546613, 18196534, 19670268, 9468493, 9660938, 9710625, 9873041]
- JUNB+JUND complex induces transcription of [this gene product] [CytReg, ExTRI, NTNU.Curated, TRRUST; PMID 10744679, 10811113, 11003676, 11397794, 12618758, 14563113, 15160330, 15546613, 18196534, 19670268, 9468493, 9660938, 9710625, 9873041]
- JUND complex induces transcription of [this gene product] [CytReg, ExTRI, NTNU.Curated, TRRUST; PMID 10744679, 10811113, 11003676, 11397794, 12618758, 14563113, 15160330, 15546613, 18196534, 19670268, 9468493, 9660938, 9710625, 9873041]
- JUN+JUNB complex induces transcription of [this gene product] [CytReg, ExTRI, NTNU.Curated, TRRUST; PMID 10744679, 10811113, 11003676, 11397794, 12618758, 14563113, 15160330, 15546613, 18196534, 19670268, 9468493, 9660938, 9710625, 9873041]
- JUN+JUND complex induces transcription of [this gene product] [CytReg, ExTRI, NTNU.Curated, TRRUST; PMID 10744679, 10811113, 11003676, 11397794, 12618758, 14563113, 15160330, 15546613, 18196534, 19670268, 9468493, 9660938, 9710625, 9873041]
- EGR3 (Early growth response protein 3) induces transcription of [this gene product] [ExTRI, NTNU.Curated; PMID 10508276, 10556800, 10755616, 11254710, 11397794, 11745351, 11909874, 15173177, 9632757, 9915863]
- RELA (Transcription factor p65) induces transcription of [this gene product] [ExTRI, TRRUST, DoRothEA confidence D; PMID 10671224, 12655294, 14563113, 15160330, 15215233, 15975999, 16770006, 21359529, 9873041]
- EGR1 (Early growth response protein 1) induces transcription of [this gene product] [CytReg, ExTRI, NTNU.Curated, PAZAR, TRRUST, DoRothEA confidence A; PMID 11745351, 11909874, 14563113, 15155664, 15173177, 19032775, 23832418, 9915863]
- FOXO3 (Forkhead box protein O3) induces transcription of [this gene product] [ExTRI, GEREDB, IntAct, KEGG, SIGNOR, TFe, TRRUST, DoRothEA confidence A; PMID 10102273, 11756562, 14701673, 15895074, 19690465, 20051626, 20371612, 20671123]
- MYC (Myc proto-oncogene protein) induces transcription of [this gene product] [ExTRI, RegNetwork, TFactS, TRED, TRRUST, DoRothEA confidence A; PMID 10734130, 11050389, 12655294, 14519204, 14563113, 15302589, 20101459, 20155283]
- EGR2 (E3 SUMO-protein ligase EGR2) represses transcription of [this gene product] [ExTRI, GEREDB, KEGG, TRRUST, DoRothEA confidence A; PMID 10755616, 11397794, 11909874, 15173177, 19651900, 9915863]
- FOXO1 (Forkhead box protein O1) induces transcription of [this gene product] [ExTRI, GEREDB, NTNU.Curated, TFactS; PMID 12172378, 12482965, 14576824, 15632117, 16006742, 19690465]
- ATF2 (Cyclic AMP-dependent transcription factor ATF-2) induces transcription of [this gene product] [CytReg, ExTRI, NTNU.Curated, TRRUST, DoRothEA confidence D; PMID 12751796, 15546613, 15833826, 19670268, 9710625]
- NFKB1 (Nuclear factor NF-kappa-B p105 subunit) induces transcription of [this gene product] [IntAct, TRRUST, DoRothEA confidence A; PMID 10671224, 12655294, 14563113, 15160330, 16770006]
- NR4A1 (Nuclear receptor subfamily 4immunitygroup A member 1) induces transcription of [this gene product] [GEREDB, TRRUST, DoRothEA confidence D; PMID 10745271, 11700033, 14563113, 8811058]
- TP53 (Cellular tumor antigen p53) induces transcription of [this gene product] [ExTRI, GEREDB, SIGNOR; PMID 17196791, 20393600, 9841917, 9889415]
- IRF1 (Interferon regulatory factor 1) induces transcription of [this gene product] [ExTRI, NTNU.Curated, TRRUST, DoRothEA confidence D; PMID 10725705, 11801659, 14563113]
- MAX (Protein max) induces transcription of [this gene product] [ExTRI, TRRUST, DoRothEA confidence D; PMID 10734130, 11050389, 15302589]
- RORC (Nuclear receptor ROR-gamma) represses transcription of [this gene product] [ExTRI, GEREDB, NTNU.Curated; PMID 11550795, 14563113, 9881970]
- ETS1 (Protein C-ets-1) induces transcription of [this gene product] [DoRothEA-A, ExTRI, HTRI, HTRIdb, NTNU.Curated, PAZAR, DoRothEA confidence A; PMID 11970950, 20617570]
- FOXP3 (Forkhead box protein P3) represses transcription of [this gene product] [ExTRI, HTRIdb, NTNU.Curated; PMID 21746966, 20554955]
- PPARG (Peroxisome proliferator-activated receptor gamma) induces transcription of [this gene product] [ExTRI, GEREDB, NTNU.Curated, TRRUST, DoRothEA confidence D; PMID 12707336, 18293083]
- CEBPB (CCAAT/enhancer-binding protein beta) induces transcription of [this gene product] [DoRothEA-A, HTRI, HTRIdb, JASPAR, ORegAnno, PAZAR, TRRUST, DoRothEA confidence A; PMID 12496392]
- CIITA (MHC class II transactivator) induces transcription of [this gene product] [TRRUST; PMID 14563113]
- CREM (cAMP-responsive element modulator) represses transcription of [this gene product] [ExTRI, NTNU.Curated, TRRUST, DoRothEA confidence D; PMID 11754361]
- FOSB (Protein FosB) induces transcription of [this gene product] [ExTRI, NTNU.Curated; PMID 12618758]
- FOXS1 (Forkhead box protein S1) represses transcription of [this gene product] [GOA, SIGNOR; PMID 18288644]
- IRF2 (Interferon regulatory factor 2) induces transcription of [this gene product] [ExTRI, NTNU.Curated; PMID 10725705]
- LEF1 (Lymphoid enhancer-binding factor 1) induces transcription of [this gene product] [ExTRI, NTNU.Curated; PMID 22022540]
- NR3C1 (Glucocorticoid receptor) represses transcription of [this gene product] [ExTRI, IntAct, NTNU.Curated, DoRothEA confidence D; PMID 16770006]
- PDCD11 (Protein RRP5 homolog) regulates transcription of [this gene product] [TRRUST; PMID 14563113]
- STAT3 (Signal transducer and activator of transcription 3) represses transcription of [this gene product] [ExTRI, NTNU.Curated; PMID 21730069]
- YY1 (Transcriptional repressor protein YY1) represses transcription of [this gene product] [ExTRI, NTNU.Curated; PMID 16784892]
- Transcription factors without a cited paper, each induces transcription of [this gene product]: EP300 [KEGG-MEDICUS]
- Transcription factors without a cited paper, each regulates transcription of [this gene product]: FOS [KEGG, PAZAR, DoRothEA confidence A]
- hsa-miR-21 targets the mRNA of [this gene product] [miRTarBase, ncRDeathDB; PMID 20371612, 21820586, 23177026, 23504349, 24821435, 25118289, 25394756]
- hsa-miR-21* targets the mRNA of [this gene product] [ncRDeathDB; PMID 23504349, 25118289, 25394756]
- hsa-let-7e-5p targets the mRNA of [this gene product] [miRTarBase; PMID 26826505, 33168041]
- hsa-miR-18b-3p targets the mRNA of [this gene product] [ncRDeathDB; PMID 25753120]
- hsa-miR-18b-5p targets the mRNA of [this gene product] [ncRDeathDB; PMID 25753120]
- hsa-miR-23a* targets the mRNA of [this gene product] [ncRDeathDB; PMID 25753120]
- hsa-miR-23a-3p targets the mRNA of [this gene product] [ncRDeathDB; PMID 25753120]
- hsa-miR-34a targets the mRNA of [this gene product] [ncRDeathDB; PMID 22161761]
- hsa-miR-34a* targets the mRNA of [this gene product] [ncRDeathDB; PMID 22161761]
- Small molecules without a cited paper, each acts on [this gene product]: 158782, 31703, 6918011 [CancerDrugsDB]
- Binding partners, no direction known: APBB1 [HPRD, SPIKE; PMID 11741599, 16713569]; CASP10 [SPIKE, Wang; PMID 16498403, 17145710]; CASP8 [HINT, IntAct, SPIKE, Wang; PMID 12198154, 12887920, 16498403, 24025841, 17145710]; DAXX [HPRD, Wang; PMID 9215629]; EZR [BioGRID, HPRD; PMID 11013215]; FADD [HINT, HPRD, IntAct, Lit-BM-17, SPIKE, Wang; PMID 12887920, 16498403, 24025841, 25241761, 12753742, 15659383, 21803845, 17145710]; FN1 [BioGRID, HPRD, Lit-BM-17; PMID 11276204, 25241761]; FNBP1 [HINT, HPRD, InnateDB; PMID 12023017, 16318909, 24291222]; FOXO6 [KEGG]; GRAP [HPRD, SPIKE; PMID 11741599, 16713569]; GRB2 [HINT, HPRD, SPIKE; PMID 11741599, 12023017, 12220636, 16713569]; ITSN2 [HINT, Lit-BM-17, SPIKE; PMID 19807924, 22558309]; LYN [HINT, Lit-BM-17; PMID 17164290, 19807924]; MMP7 [BioGRID, HPRD, Lit-BM-17; PMID 12464266, 25241761]; NCF1 [HPRD, SPIKE; PMID 11741599, 19807924]; NCK1 [HINT, HPRD, IntAct, Lit-BM-17, SPIKE; PMID 11741599, 16595635, 19807924, 26871637]; NCK2 [HINT, HuRI, IntAct; PMID 19807924, 32296183]; PACSIN2 [HINT, HPRD, InnateDB; PMID 12023017, 16318909, 24291222]; PSTPIP1 [HINT, HPRD, IntAct, Lit-BM-17, SPIKE; PMID 16204241, 16318909, 19807924]; RGS20 [HuRI, InnateDB, IntAct; PMID 25416956, 32296183]; SNX18 [InnateDB, SPIKE; PMID 24291222, 19807924]; SNX33 [HINT, InnateDB, IntAct, Lit-BM-17, SPIKE; PMID 19807924, 33961781, 24291222, 26186194]; SNX9 [InnateDB, IntAct, Lit-BM-17, SPIKE; PMID 24291222, 19807924, 26186194]; SRGAP2 [HINT, IntAct, Lit-BM-17, SPIKE; PMID 16318909, 19807924]

Intercellular roles and location: adhesion, cell adhesion, cell surface, cell surface ligand, ecm, extracellular, intracellular, ligand, plasma membrane, receptor, secreted, transmembrane, transmembrane predicted
SIGNOR pathways: COVID-19 Causal Network; Death Receptor Signaling; Mitochondrial Control of Apoptosis; NF-KB Canonical; SARS-COV APOPTOSIS

Target: FASLG
Identifier: P48023
Protein name: Tumor necrosis factor ligand superfamily member 6